2-(R)-hydroxypropyl-CoM dehydrogenase
EC 1.1.1.268
Class: Oxidoreductases > Acting on the CH-OH group of donors > With NAD+ or NADP+ as acceptor
Systematic name: 2-{[(2R)-2-hydroxypropyl]sulfanyl}ethane-1-sulfonate:NAD+ oxidoreductase
Also called: 2-(2-(R)-hydroxypropylthio)ethanesulfonate dehydrogenase; 2-[2-(R)-hydroxypropylthio]ethanesulfonate:NAD+ oxidoreductase

[Reaction]
  2-(R)-hydroxypropyl-CoM + NAD+ = 2-oxopropyl-CoM + NADH + H+

[Reactions in KEGG]
  (R)-2-Hydroxypropyl-CoM + NAD+ <=> 2-Oxopropyl-CoM + NADH + H+ (R05689)

[Substrates]
  2-(R)-hydroxypropyl-CoM; NAD+

[Products]
  2-oxopropyl-CoM; NADH; H+

[Comment]
  The enzyme is highly specific for (R)-2-hydroxyalkyl thioethers of CoM, in contrast to EC 1.1.1.269, 2-(S)-hydroxypropyl-CoM dehydrogenase, which is highly specific for the (S)-enantiomer. This enzyme forms component III of a four-component enzyme system (comprising EC 4.4.1.23 [2-hydroxypropyl-CoM lyase; component I], EC 1.8.1.5 [2-oxopropyl-CoM reductase (carboxylating); component II], EC 1.1.1.268 [2-(R)-hydroxypropyl-CoM dehydrogenase; component III] and EC 1.1.1.269 [2-(S)-hydroxypropyl-CoM dehydrogenase; component IV]) that is involved in epoxyalkane carboxylation in Xanthobacter sp. strain Py2.

[Orthologs]
  2-(R)-hydroxypropyl-CoM dehydrogenase (xecD, K26078)

[History]
  EC 1.1.1.268 created 2001

[References]
  Allen JR et al. A role for coenzyme M (2-mercaptoethanesulfonic acid) in a bacterial pathway of aliphatic epoxide carboxylation. Proc Natl Acad Sci U S A 96:8432-7 (1999) PMID:10411892
